Biotin biosynthesis in Hyphomonas neptunium (strain ATCC 15444)

Class: Cofactor biosynthesis

Sub-pathway: biotin from 7,8-diaminononanoate
Step 2 of 2: Biotin synthase, gene bioB (HNE_0048), UniProt Q0C661, EC 2.8.1.6
  (4R,5S)-dethiobiotin + (sulfur carrier)-SH + 2 reduced [2Fe-2S]-[ferredoxin] + 2 S-adenosyl-L-methionine = (sulfur carrier)-H + biotin + 2 5'-deoxyadenosine + 2 L-methionine + 2 oxidized [2Fe-2S]-[ferredoxin] [RHEA:22060]
  Cofactors: [4Fe-4S] cluster, [2Fe-2S] cluster
  Function: Catalyzes the conversion of dethiobiotin (DTB) to biotin by the insertion of a sulfur atom into dethiobiotin via a radical-based mechanism.
  Evidence for the pathway: by sequence model
